Reaction: CO2 (MNXM13) + Ferredoxin (reduced form 4:2) (MNXM145542) + S-2-(indol-3-yl)acetyl-CoA (MNXM735464) = Ferredoxin (oxidized form 4:2) (MNXM145541) + indole-3-pyruvate (MNXM315) + CoA (MNXM727276)
Not balanced or not checked.
Compounds:
- CO2 (MNXM13; chebi:16526), CO2, charge 0, SMILES O=C=O
- Ferredoxin (reduced form 4:2) (MNXM145542; biggM:fdxr_42)
- S-2-(indol-3-yl)acetyl-CoA (MNXM735464; biggM:indaccoa)
- Ferredoxin (oxidized form 4:2) (MNXM145541; biggM:fdxo_42)
- indole-3-pyruvate (MNXM315; chebi:17640), C11H8NO3, charge -1, SMILES O=C([O-])C(=O)CC1=CNC2=C1C=CC=C2
- CoA (MNXM727276; chebi:57287), C21H32N7O16P3S, charge -4, SMILES CC(C)(COP(=O)([O-])OP(=O)([O-])OC[C@H]1O[C@@H](N2C=NC3=C2N=CN=C3N)[C@H](O)[C@@H]1OP(=O)([O-])[O-])[C@@H](O)C(=O)NCCC(=O)NCCS

The same reaction in each source database:
- BiGG: CO2 CO2 + H+ + Ferredoxin (reduced form 4:2) + S-2-(indol-3-yl)acetyl-CoA = Coenzyme A + Indolepyruvate C11H8NO3 + Ferredoxin (oxidized form 4:2)

Names: Indolepyruvate ferredoxin oxidoreductase

Source identifiers: BiGG IORb
MetaNetX MNXR100858
